MNXR101343: Malate/glutamate antiport

Reaction: (S)-malate [side 1] + L-glutamate [side 2] = (S)-malate [side 2] + L-glutamate [side 1]
Mass and charge balanced. Transport between compartments.
Compounds:
- (S)-malate (MNXM1107192; chebi:15589), C4H4O5, charge -2, SMILES O=C([O-])C[C@H](O)C(=O)[O-]
- L-glutamate (MNXM741173; chebi:29985), C5H8NO4, charge -1, SMILES [NH3+][C@@H](CCC(=O)[O-])C(=O)[O-]

The same reaction in each source database:
- BiGG MALGLUth (Malate/glutamate antiport): L-Glutamate [cytosol] + L-Malate [chloroplast] = L-Malate [cytosol] + L-Glutamate [chloroplast]
- ModelSEED rxn29243 (TRANS-RXN4LZ-7054.cd): L-Glutamate [inside] + L-Malate [outside] = L-Glutamate [outside] + L-Malate [inside]
